Candidate Homo sapiens genes, from OCR of the figure and alias matching: TLR2, TLR1, STAT3

Caption: Schematic representation illustrating how resident L. johnsonii activates intestinal macrophages and promotes their polarization into CD206+ anti-inflammatory macrophages via the TLR1/2-STAT3 signaling pathway. This macrophage reprogramming enhances the secretion of IL-10, a key anti-inflammatory cytokine, thereby alleviating experimental colitis. L. johnsonii, Lactobacillus johnsonii. IL-10, interleukin-10
Paper: Unveiling the potential of Lactobacillus johnsonii in digestive diseases: a comprehensive review. Jinjie Zhou, et al. Front Microbiol. 2025;16(NA). PMC12354387, F3
Pathway figure: Schematic representation illustrating how resident L
